COG3146 experimental (SEED subsystem)

Functional roles, each with the reactions it catalyses.

GTP cyclohydrolase I (EC 3.5.4.16) type 1
  H2O + GTP => Formate + H+ + 7,8-Dihydroneopterin 3'-triphosphate (rxn00299)
  H2O + GTP <=> Formamidopyrimidine nucleoside triphosphate (rxn00302)
  2,5-Diamino-6-(5'-triphosphoryl-3',4'-trihydroxy-2'-oxopentyl)- amino-4-oxopyrimidine => H2O + 7,8-Dihydroneopterin 3'-triphosphate (rxn03174)
  H2O + Formamidopyrimidine nucleoside triphosphate <=> Formate + H+ + 2,5-Diaminopyrimidine nucleoside triphosphate (rxn03419)
  2,5-Diaminopyrimidine nucleoside triphosphate <=> 2,5-Diamino-6-(5'-triphosphoryl-3',4'-trihydroxy-2'-oxopentyl)- amino-4-oxopyrimidine (rxn03421)
GTP cyclohydrolase I (EC 3.5.4.16) type 2
  H2O + GTP => Formate + H+ + 7,8-Dihydroneopterin 3'-triphosphate (rxn00299)
  H2O + GTP <=> Formamidopyrimidine nucleoside triphosphate (rxn00302)
  2,5-Diamino-6-(5'-triphosphoryl-3',4'-trihydroxy-2'-oxopentyl)- amino-4-oxopyrimidine => H2O + 7,8-Dihydroneopterin 3'-triphosphate (rxn03174)
  H2O + Formamidopyrimidine nucleoside triphosphate <=> Formate + H+ + 2,5-Diaminopyrimidine nucleoside triphosphate (rxn03419)
  2,5-Diaminopyrimidine nucleoside triphosphate <=> 2,5-Diamino-6-(5'-triphosphoryl-3',4'-trihydroxy-2'-oxopentyl)- amino-4-oxopyrimidine (rxn03421)
6-pyruvoyl tetrahydrobiopterin synthase (EC 4.2.3.12)
  7,8-Dihydroneopterin 3'-triphosphate <=> Triphosphate + 6-Pyruvoyltetrahydropterin (rxn02986)
Nitric oxide synthase oxygenase (EC 1.-.-.-)
  NADPH + O2 + 2 N-(omega)-Hydroxyarginine => NADP + 5 H+ + 2 Citrulline + 2 NO (rxn00082)
  NADPH + O2 + L-Arginine + H+ => H2O + NADP + N-(omega)-Hydroxyarginine (rxn00400)
FolM Alternative dihydrofolate reductase 1
  NADP + Tetrahydrofolate <=> NADPH + H+ + Dihydrofolate (rxn00686)
  NADP + Dihydrofolate <=> NADPH + H+ + Folate (rxn01602)
Chorismate--pyruvate lyase (EC 4.1.3.40)
  Chorismate => Pyruvate + 4-Hydroxybenzoate (rxn00966)
4-hydroxybenzoate polyprenyltransferase (EC 2.5.1.39)
  4-Hydroxybenzoate + Farnesylfarnesylgeraniol => PPi + 3-Octaprenyl-4-hydroxybenzoate (rxn03893)
  4-Hydroxybenzoate + Solanesyl diphosphate => PPi + Nonaprenyl-4-hydroxybenzoate (rxn05034)
4-hydroxyphenylpyruvate dioxygenase (EC 1.13.11.27)
  O2 + Phenylpyruvate => CO2 + 2-Hydroxyphenylacetate (rxn00999)
  O2 + p-hydroxyphenylpyruvate => CO2 + Homogentisate (rxn01827)
Phenylalanine-4-hydroxylase (EC 1.14.16.1)
  O2 + L-Phenylalanine + Tetrahydrobiopterin => H2O + L-Tyrosine + Dihydrobiopterin (rxn01315)
  O2 + L-Phenylalanine + Tetrahydrobiopterin => L-Tyrosine + 4a-Hydroxytetrahydrobiopterin (rxn04989)
Pterin-4-alpha-carbinolamine dehydratase (EC 4.2.1.96)
  4a-Hydroxytetrahydrobiopterin <=> H2O + Dihydrobiopterin (rxn03236)
Dihydroneopterin aldolase (EC 4.1.2.25)
  Dihydroneopterin <=> Glycolaldehyde + 6-hydroxymethyl dihydropterin (rxn02504)
2-amino-4-hydroxy-6-hydroxymethyldihydropteridine pyrophosphokinase (EC 2.7.6.3)
  ATP + 6-hydroxymethyl dihydropterin <=> AMP + H+ + 2-Amino-4-hydroxy-6-hydroxymethyl-7-8-dihydropteridinediphosphate (rxn02503)

Class: Experimental Subsystems > Plant-Prokaryote DOE project